Organism: Escherichia fergusonii (strain ATCC 35469 / DSM 13698 / CCUG 18766 / IAM 14443 / JCM 21226 / LMG 7866 / NBRC 102419 / NCTC 12128 / CDC 0568-73)

Sub-pathway: sn-glycerol 3-phosphate from glycerol
Step 1 of 1: Glycerol kinase, gene glpK (EFER_3847), UniProt B7LUS9, EC 2.7.1.30
  glycerol + ATP = sn-glycerol 3-phosphate + ADP + H(+) [RHEA:21644]
  Regulation: Activity of this regulatory enzyme is affected by several metabolites. Allosterically and non-competitively inhibited by fructose 1,6-bisphosphate (FBP) and unphosphorylated phosphocarrier protein EIIA-Glc (III-Glc), an integral component of the bacterial phosphotransferase (PTS) system.
  Evidence for the pathway: by sequence model

Sub-pathway: glycerone phosphate from sn-glycerol 3-phosphate (anaerobic route)
Step 1 of 1: Anaerobic glycerol-3-phosphate dehydrogenase subunit B, gene glpB (EFER_0924), UniProt B7LM86, EC 1.1.5.3
  a quinone + sn-glycerol 3-phosphate = dihydroxyacetone phosphate + a quinol [RHEA:18977]
  Cofactors: FMN
  Evidence for the pathway: by sequence model

Pathway: glycerol degradation via glycerol kinase pathway (polyol metabolism) in Escherichia fergusonii (strain ATCC 35469 / DSM 13698 / CCUG 18766 / IAM 14443 / JCM 21226 / LMG 7866 / NBRC 102419 / NCTC 12128 / CDC 0568-73).
